18 reactions in ModelSEED biochemistry, ordered through shared intermediates.

1. rxn00543 | ethanol:NAD+ oxidoreductase | NAD + Ethanol <=> NADH + H+ + Acetaldehyde | EC 1.1.1.1, 1.1.1.71; dG'0 4.6 +/- 2.1 kcal/mol (openTECR)
2. rxn00171 | acetaldehyde:NAD+ oxidoreductase (CoA-acetylating) | NAD + CoA + Acetaldehyde <=> NADH + Acetyl-CoA + H+ | EC 1.2.1.10; dG'0 -4.9 +/- 0.6 kcal/mol (openTECR)
3. rxn00178 | Acetyl-CoA:acetyl-CoA C-acetyltransferase | 2 Acetyl-CoA <=> CoA + Acetoacetyl-CoA | EC 2.3.1.9; dG'0 5.7 +/- 0.6 kcal/mol (openTECR)
4. rxn00990 | Acetoacetyl-CoA:acetate CoA-transferase | Acetate + Acetoacetyl-CoA <=> Acetyl-CoA + Acetoacetate | EC 2.8.3.-, 2.8.3.8; dG'0 -1.2 +/- 0.0 kcal/mol (openTECR)
5. rxn00994 | Butanoyl-CoA:acetoacetate CoA-transferase | Butyryl-CoA + Acetoacetate <=> Butyrate + Acetoacetyl-CoA | EC 2.8.3.9; dG'0 2.8 +/- 1.5 kcal/mol (dGPredictor)
6. rxn01451 | (S)-3-Hydroxybutanoyl-CoA:NAD+ oxidoreductase | NAD + (S)-3-Hydroxybutyryl-CoA <=> NADH + H+ + Acetoacetyl-CoA | EC 1.1.1.211, 1.1.1.35; dG'0 2.1 +/- 1.7 kcal/mol (openTECR)
7. rxn00869 | butanal:NAD+ oxidoreductase (CoA-acylating) | NAD + CoA + Butanal <=> NADH + H+ + Butyryl-CoA | EC 1.2.1.10, 1.2.1.57, 1.2.1.87; dG'0 0.0 +/- 0.8 kcal/mol (eQuilibrator)
8. rxn19247 | short-chain acyl-coenzyme A dehydrogenase | Butyryl-CoA + ETF-Oxidized <=> Crotonyl-CoA + ETF-Reduced | EC 1.3.8.1
9. rxn02167 | (S)-3-Hydroxybutanoyl-CoA hydro-lyase | (S)-3-Hydroxybutyryl-CoA <=> H2O + Crotonyl-CoA | EC 4.2.1.-, 4.2.1.17, 4.2.1.55; dG'0 0.8 +/- 0.3 kcal/mol (openTECR)
10. rxn00870 | butanal:NADP+ oxidoreductase (CoA-acylating) | NADP + CoA + Butanal <=> NADPH + H+ + Butyryl-CoA | EC 1.2.1.57; dG'0 -0.0 +/- 0.8 kcal/mol (eQuilibrator)
11. rxn02527 | R03544 | NADH + H+ + Butanal <=> NAD + n-Butanol | EC 1.1.1.-; dG'0 -3.7 +/- 0.0 kcal/mol (openTECR)
12. rxn02528 | R03545 | NADPH + H+ + Butanal <=> NADP + n-Butanol | EC 1.1.1.-; dG'0 -6.8 +/- 0.6 kcal/mol (eQuilibrator)
13. rxn19244 | butanal:NAD(P)+ oxidoreductase (CoA-acylating) | CoA + Butanal + NAD-P-OR-NOP <=> H+ + Butyryl-CoA + NADH-P-OR-NOP | EC 1.2.1.57
14. rxn20651 | pyruvate oxidoreductase | CoA + Pyruvate + Oxidized-ferredoxins <=> CO2 + Acetyl-CoA + H+ + Reduced-ferredoxins | EC 1.2.7.1
15. rxn43338 | unnamed reaction | CoA => 2 Acetyl-CoA
16. rxn44633 | unnamed reaction | Acetate => Acetyl-CoA + Acetoacetate
17. rxn00995 | Acetoacetate carboxy-lyase (acetone-forming) | H+ + Acetoacetate => CO2 + Acetone | EC 4.1.1.4; dG'0 -7.8 +/- 1.1 kcal/mol (Group contribution)
18. rxn45876 | unnamed reaction | CoA + Pyruvate + 2 Oxidized-ferredoxins <=> CO2 + Acetyl-CoA + H+ + 2 Reduced-ferredoxins

Name of this MetaCyc pathway: superpathway of Clostridium acetobutylicum solventogenic fermentation
Classes: Fermentation of Pyruvate; ; Generation of Precursor Metabolite and Energy
Contained in: superpathway of Clostridium acetobutylicum acidogenic and solventogenic fermentation
Contains: acetaldehyde biosynthesis I; acetoacetate degradation (to acetyl CoA); ethanol degradation I; pyruvate fermentation to acetone; pyruvate fermentation to butanol I; pyruvate fermentation to ethanol III